Organism: Homo sapiens
Source: GO Intercell, mainclass

Members (488):
- 2, A0AAG2SWI5, A2M, A2ML1, ACE, ACE2, ACR, ADAM10, ADAM12, ADAM15, ADAM23, ADAM28, ADAM9, ADAMDEC1, ADAMTS1, ADAMTS10, ADAMTS12, ADAMTS13, ADAMTS14, ADAMTS15, ADAMTS16, ADAMTS17, ADAMTS18, ADAMTS19, ADAMTS2, ADAMTS20, ADAMTS3, ADAMTS4, ADAMTS5, ADAMTS6, ADAMTS7, ADAMTS8, ADAMTS9, ADAMTSL2, AEBP1, AGA, AGT, AHSG, AMBP, ANOS1, ANPEP, ANXA2, APAF1, APEH, APLP2, APP, ASTL, AZU1, BLMH, BMP1
- BST2, C1R, C1RL, C1S, C2, C3, C3P1, C4A, C4B, C5, CAPN1, CAPN2, CAPN5, CAPN7, CAPNS1, CASP4, CASP7, CD109, CELA1, CELA2A, CELA2B, CELA3A, CELA3B, CFB, CFD, CFI, CHMP1A, CLCA1, CLCA2, CLCA4, CMA1, CNDP1, CNDP2, COL28A1, COL4A3, COL6A3, COL7A1, CORIN, CPA1, CPA2, CPA3, CPA4, CPA5, CPA6, CPAMD8, CPB1, CPB2, CPD, CPE, CPM
- CPN1, CPNE1, CPO, CPQ, CPVL, CPXM1, CPXM2, CPZ, CR1, CRB2, CRIM1, CSN2, CST1, CST11, CST2, CST3, CST4, CST5, CST6, CST7, CST8, CST9, CST9L, CST9LP1, CSTA, CSTB, CSTL1, CTRB1, CTRB2, CTRL, CTSA, CTSB, CTSC, CTSD, CTSF, CTSG, CTSH, CTSK, CTSL, CTSO, CTSS, CTSV, CTSW, CTSZ, DAG1, DCD, DHH, DNPEP, DPEP1, DPP3
- DPP4, DPP7, ECE1, ECM1, EIF3H, ELANE, ENDOU, ENPEP, EPPIN, ERAP1, F10, F11, F12, F2, F3, F7, F9, FAP, FBLN1, FETUB, FN1, FOLH1, FOLH1B, FURIN, GAPDH, GGH, GGT1, GGT2P, GGT3P, GGT6, GGTLC2, GGTLC3, GRN, GZMA, GZMB, GZMH, GZMK, GZMM, HABP2, HGF, HGFAC, HINT1, HMSD, HP, HPN, HPR, HRG, HSPD1, HTRA1, HTRA3
- HTRA4, IDE, IHH, ITIH1, ITIH2, ITIH3, ITIH4, ITIH5, ITIH6, KLK1, KLK10, KLK11, KLK12, KLK13, KLK14, KLK15, KLK2, KLK3, KLK4, KLK5, KLK6, KLK7, KLK8, KLK9, KLKB1, KNG1, LAP3, LCN1, LGMN, LNPEP, LPA, LTA4H, LTF, LVRN, LXN, MASP1, MASP2, MEP1A, MEP1B, MME, MMEL1, MMP1, MMP10, MMP11, MMP12, MMP13, MMP14, MMP15, MMP16, MMP17
- MMP19, MMP2, MMP20, MMP21, MMP23B, MMP24, MMP25, MMP26, MMP28, MMP3, MMP7, MMP8, MMP9, MST1, MST1L, NAPSA, NCSTN, NGF, NLN, NLRP3, NPEPPS, NPEPPSL1, OPRPN, OTUB1, OVCH1, OVCH2, OVOS1, PAPLN, PAPPA, PAPPA2, PARK7, PCOLCE, PCOLCE2, PCSK1, PCSK1N, PCSK2, PCSK5, PCSK6, PCSK9, PDIA3, PEBP1, PEPD, PGA3, PGA4, PGA5, PGC, PI15, PI16, PI3, PIK3IP1
- PIP, PLAT, PLAU, PLBD1, PLG, PM20D1, PMPCA, PRCP, PREP, PRNP, PROC, PROS1, PROZ, PRRG1, PRRG2, PRRG3, PRRG4, PRSS1, PRSS12, PRSS2, PRSS21, PRSS22, PRSS23, PRSS27, PRSS29P, PRSS3, PRSS33, PRSS36, PRSS37, PRSS38, PRSS3P2, PRSS41, PRSS42P, PRSS45P, PRSS47P, PRSS48, PRSS51, PRSS53, PRSS54, PRSS56, PRSS57, PRSS58, PRSS8, PRTN3, PSMA6, PSMB5, PSMB6, PSMB7, PSMB8, PSMB9
- PSMD14, PSMD7, PSME1, PSME2, PYCARD, PZP, R3HDML, RACK1, RARRES1, RBP3, RECK, RELN, REN, RENBP, RNPEP, SCPEP1, SCRN2, SEMG1, SEMG2, SERPINA1, SERPINA10, SERPINA11, SERPINA12, SERPINA13P, SERPINA2, SERPINA3, SERPINA4, SERPINA5, SERPINA6, SERPINA7, SERPINA9, SERPINB1, SERPINB10, SERPINB11, SERPINB12, SERPINB13, SERPINB2, SERPINB3, SERPINB4, SERPINB5, SERPINB6, SERPINB7, SERPINB8, SERPINB9, SERPINC1, SERPIND1, SERPINE1, SERPINE2, SERPINE3, SERPINF1
- SERPINF2, SERPING1, SERPINH1, SERPINI1, SERPINI2, SFRP1, SFRP2, SHH, SLPI, SMR3A, SMR3B, SNCA, SORL1, SPINK1, SPINK13, SPINK14, SPINK2, SPINK4, SPINK5, SPINK6, SPINK7, SPINK8, SPINK9, SPINT1, SPINT2, SPINT3, SPINT4, SPOCK1, SPOCK2, SPOCK3, SPP2, SPPL2A, SSPOP, ST14, STAMBP, SVBP, TFPI, TFPI2, TGFB1, TGM2, THBS1, TIMP1, TIMP2, TIMP3, TIMP4, TINAG, TINAGL1, TLL1, TLL2, TMEM59
- TMPRSS11A, TMPRSS11B, TMPRSS11D, TMPRSS11E, TMPRSS11F, TMPRSS13, TMPRSS2, TMPRSS4, TMPRSS6, TNFAIP3, TPP1, TPSAB1, TPSB2, TPSD1, TPSG1, TRHDE, UMODL1, USP14, USPL1, VASH1, VASH2, VCP, WFDC1, WFDC10A, WFDC10B, WFDC11, WFDC12, WFDC13, WFDC2, WFDC3, WFDC5, WFDC8, WFDC9, WFIKKN1, WFIKKN2, XPNPEP1, XPNPEP2, ZMPSTE24

Category: extracell peptidase